iSFV_1184: Transport, Inner Membrane (part 1 of 2)
Organism: Shigella flexneri 5 str. 8401
296 reactions and 183 genes.

- 1,2-Diacyl-sn-glycerol (didodecanoyl, n-C12:0) [periplasm] → 1,2-Diacyl-sn-glycerol (didodecanoyl, n-C12:0) [cytosol]. 1,2 diacylglycerol transport via flipping (periplasm to cytoplasm, n-C12:0), no gene assigned. MetaNetX MNXR94675.
- 1,2-Diacyl-sn-glycerol (ditetradecanoyl, n-C14:0) [periplasm] → 1,2-Diacyl-sn-glycerol (ditetradecanoyl, n-C14:0) [cytosol]. 1,2 diacylglycerol transport via flipping (periplasm to cytoplasm, n-C14:0), no gene assigned. MetaNetX MNXR94676.
- 1,2-Diacyl-sn-glycerol (ditetradec-7-enoyl, n-C14:1) [periplasm] → 1,2-Diacyl-sn-glycerol (ditetradec-7-enoyl, n-C14:1) [cytosol]. 1,2 diacylglycerol transport via flipping (periplasm to cytoplasm, n-C14:1), no gene assigned. MetaNetX MNXR94677.
- 1,2-Diacyl-sn-glycerol (dihexadecanoyl, n-C16:0) [periplasm] → 1,2-Diacyl-sn-glycerol (dihexadecanoyl, n-C16:0) [cytosol]. 1,2 diacylglycerol transport via flipping (periplasm to cytoplasm, n-C16:0), no gene assigned. MetaNetX MNXR94678.
- 1,2-Diacyl-sn-glycerol (dihexadec-9-enoyl, n-C16:1) [periplasm] → 1,2-Diacyl-sn-glycerol (dihexadec-9-enoyl, n-C16:1) [cytosol]. 1,2 diacylglycerol transport via flipping (periplasm to cytoplasm, n-C16:1), no gene assigned. MetaNetX MNXR94679.
- 1,2-Diacyl-sn-glycerol (dioctadecanoyl, n-C18:0) [periplasm] → 1,2-Diacyl-sn-glycerol (dioctadecanoyl, n-C18:0) [cytosol]. 1,2 diacylglycerol transport via flipping (periplasm to cytoplasm, n-C18:0), no gene assigned. MetaNetX MNXR94680.
- 2-dodecanoyl-sn-glycerol 3-phosphate [periplasm] → 2-dodecanoyl-sn-glycerol 3-phosphate [cytosol]. 2-Acyl-sn-glycero-3-phosphatidate (n-C12:0) transporter via facilitated diffusion (periplasm), encoded by ygeD [SFV_2913]. MetaNetX MNXR94743.
- 2-tetradecanoyl-sn-glycerol 3-phosphate [periplasm] → 2-tetradecanoyl-sn-glycerol 3-phosphate [cytosol]. 2-Acyl-sn-glycero-3-phosphatidate (n-C14:0) transporter via facilitated diffusion (periplasm), encoded by ygeD [SFV_2913]. MetaNetX MNXR94744.
- 2-tetradec-7-enoyl-sn-glycerol 3-phosphate [periplasm] → 2-tetradec-7-enoyl-sn-glycerol 3-phosphate [cytosol]. 2-Acyl-sn-glycero-3-phosphatidate (n-C14:1) transporter via facilitated diffusion (periplasm), encoded by ygeD [SFV_2913]. MetaNetX MNXR94745.
- 2-hexadecanoyl-sn-glycerol 3-phosphate [periplasm] → 2-hexadecanoyl-sn-glycerol 3-phosphate [cytosol]. 2-Acyl-sn-glycero-3-phosphatidate (n-C16:0) transporter via facilitated diffusion (periplasm), encoded by ygeD [SFV_2913]. MetaNetX MNXR94746.
- 2-hexadec-9-enoyl-sn-glycerol 3-phosphate [periplasm] → 2-hexadec-9-enoyl-sn-glycerol 3-phosphate [cytosol]. 2-Acyl-sn-glycero-3-phosphatidate (n-C16:1) transporter via facilitated diffusion (periplasm), encoded by ygeD [SFV_2913]. MetaNetX MNXR94747.
- 1,2-Diacyl-sn-glycerol (dioctadec-11-enoyl, n-C18:1) [periplasm] → 1,2-Diacyl-sn-glycerol (dioctadec-11-enoyl, n-C18:1) [cytosol]. 1,2 diacylglycerol transport via flipping (periplasm to cytoplasm, n-C18:1), no gene assigned. MetaNetX MNXR94681.
- 2-octadecanoyl-sn-glycerol 3-phosphate [periplasm] → 2-octadecanoyl-sn-glycerol 3-phosphate [cytosol]. 2-Acyl-sn-glycero-3-phosphatidate (n-C18:0) transporter via facilitated diffusion (periplasm), encoded by ygeD [SFV_2913]. MetaNetX MNXR94748.
- 2-octadec-11-enoyl-sn-glycerol 3-phosphate [periplasm] → 2-octadec-11-enoyl-sn-glycerol 3-phosphate [cytosol]. 2-Acyl-sn-glycero-3-phosphatidate (n-C18:1) transporter via facilitated diffusion (periplasm), encoded by ygeD [SFV_2913]. MetaNetX MNXR94749.
- (R)-Propane-1,2-diol [periplasm] ⇌ (R)-Propane-1,2-diol [cytosol]. (R)-Propane-1,2-diol facilitated transport (periplasm), no gene assigned. MetaNetX MNXR94683.
- 2-Acyl-sn-glycero-3-phosphoethanolamine (n-C12:0) [periplasm] → 2-Acyl-sn-glycero-3-phosphoethanolamine (n-C12:0) [cytosol]. 2-Acyl-sn-glycero-3-phosphoethanolamine (n-C12:0) transporter via facilitated diffusion (periplasm), encoded by ygeD [SFV_2913]. MetaNetX MNXR94750.
- 2-Acyl-sn-glycero-3-phosphoethanolamine (n-C14:0) [periplasm] → 2-Acyl-sn-glycero-3-phosphoethanolamine (n-C14:0) [cytosol]. 2-Acyl-sn-glycero-3-phosphoethanolamine (n-C14:0) transporter via facilitated diffusion (periplasm), encoded by ygeD [SFV_2913]. MetaNetX MNXR94751.
- (S)-Propane-1,2-diol [periplasm] ⇌ (S)-Propane-1,2-diol [cytosol]. (S)-Propane-1,2-diol facilitated transport (periplasm), no gene assigned. MetaNetX MNXR94684.
- 1,4-alpha-D-glucan [periplasm] + ATP [cytosol] + H2O [cytosol] → 1,4-alpha-D-glucan [cytosol] + ADP [cytosol] + H+ [cytosol] + Phosphate [cytosol]. 1,4-alpha-D-glucan transport via ABC system (periplasm), encoded by malE [SFV_4180] and malF [SFV_4181] and malG [SFV_4182] and malK [SFV_4179]. MetaNetX MNXR94693.
- 2-Acyl-sn-glycero-3-phosphoethanolamine (n-C14:1) [periplasm] → 2-Acyl-sn-glycero-3-phosphoethanolamine (n-C14:1) [cytosol]. 2-Acyl-sn-glycero-3-phosphoethanolamine (n-C14:1) transporter via facilitated diffusion (periplasm), encoded by ygeD [SFV_2913]. MetaNetX MNXR94752.
- 2,3-diaminopropionate [periplasm] + H+ [periplasm] → 2,3-diaminopropionate [cytosol] + H+ [cytosol]. 2,3-diaminopropionate transport in via proton symport, no gene assigned. MetaNetX MNXR94727.
- 2-Acyl-sn-glycero-3-phosphoethanolamine (n-C16:0) [periplasm] → 2-Acyl-sn-glycero-3-phosphoethanolamine (n-C16:0) [cytosol]. 2-Acyl-sn-glycero-3-phosphoethanolamine (n-C16:0) transporter via facilitated diffusion (periplasm), encoded by ygeD [SFV_2913]. MetaNetX MNXR94753.
- 2-Acyl-sn-glycero-3-phosphoethanolamine (n-C16:1) [periplasm] → 2-Acyl-sn-glycero-3-phosphoethanolamine (n-C16:1) [cytosol]. 2-Acyl-sn-glycero-3-phosphoethanolamine (n-C16:1) transporter via facilitated diffusion (periplasm), encoded by ygeD [SFV_2913]. MetaNetX MNXR94754.
- 2-Acyl-sn-glycero-3-phosphoethanolamine (n-C18:0) [periplasm] → 2-Acyl-sn-glycero-3-phosphoethanolamine (n-C18:0) [cytosol]. 2-Acyl-sn-glycero-3-phosphoethanolamine (n-C18:0) transporter via facilitated diffusion (periplasm), encoded by ygeD [SFV_2913]. MetaNetX MNXR94755.
- 2-Acyl-sn-glycero-3-phosphoethanolamine (n-C18:1) [periplasm] → 2-Acyl-sn-glycero-3-phosphoethanolamine (n-C18:1) [cytosol]. 2-Acyl-sn-glycero-3-phosphoethanolamine (n-C18:1) transporter via facilitated diffusion (periplasm), encoded by ygeD [SFV_2913]. MetaNetX MNXR94756.
- 2-Acyl-sn-glycero-3-phosphoglycerol (n-C12:0) [periplasm] → 2-Acyl-sn-glycero-3-phosphoglycerol (n-C12:0) [cytosol]. 2-Acyl-sn-glycero-3-phosphoglycerol (n-C12:0) transporter via facilitated diffusion (periplasm), encoded by ygeD [SFV_2913]. MetaNetX MNXR94764.
- 3-Hydroxypropanoate [cytosol] + H+ [cytosol] → 3-Hydroxypropanoate [periplasm] + H+ [periplasm]. 3-hydroxypropionate transport via proton symport (periplasm), no gene assigned. MetaNetX MNXR94905.
- 2-Acyl-sn-glycero-3-phosphoglycerol (n-C14:0) [periplasm] → 2-Acyl-sn-glycero-3-phosphoglycerol (n-C14:0) [cytosol]. 2-Acyl-sn-glycero-3-phosphoglycerol (n-C14:0) transporter via facilitated diffusion (periplasm), encoded by ygeD [SFV_2913]. MetaNetX MNXR94765.
- 2-Acyl-sn-glycero-3-phosphoglycerol (n-C14:1) [periplasm] → 2-Acyl-sn-glycero-3-phosphoglycerol (n-C14:1) [cytosol]. 2-Acyl-sn-glycero-3-phosphoglycerol (n-C14:1) transporter via facilitated diffusion (periplasm), encoded by ygeD [SFV_2913]. MetaNetX MNXR94766.
- 2-Acyl-sn-glycero-3-phosphoglycerol (n-C16:0) [periplasm] → 2-Acyl-sn-glycero-3-phosphoglycerol (n-C16:0) [cytosol]. 2-Acyl-sn-glycero-3-phosphoglycerol (n-C16:0) transporter via facilitated diffusion (periplasm), encoded by ygeD [SFV_2913]. MetaNetX MNXR94767.
- 2-Acyl-sn-glycero-3-phosphoglycerol (n-C16:1) [periplasm] → 2-Acyl-sn-glycero-3-phosphoglycerol (n-C16:1) [cytosol]. 2-Acyl-sn-glycero-3-phosphoglycerol (n-C16:1) transporter via facilitated diffusion (periplasm), encoded by ygeD [SFV_2913]. MetaNetX MNXR94768.
- 2-Acyl-sn-glycero-3-phosphoglycerol (n-C18:0) [periplasm] → 2-Acyl-sn-glycero-3-phosphoglycerol (n-C18:0) [cytosol]. 2-Acyl-sn-glycero-3-phosphoglycerol (n-C18:0) transporter via facilitated diffusion (periplasm), encoded by ygeD [SFV_2913]. MetaNetX MNXR94769.
- 2-Acyl-sn-glycero-3-phosphoglycerol (n-C18:1) [periplasm] → 2-Acyl-sn-glycero-3-phosphoglycerol (n-C18:1) [cytosol]. 2-Acyl-sn-glycero-3-phosphoglycerol (n-C18:1) transporter via facilitated diffusion (periplasm), encoded by ygeD [SFV_2913]. MetaNetX MNXR94770.
- 5-Methylthio-D-ribose [cytosol] + H+ [cytosol] → 5-Methylthio-D-ribose [periplasm] + H+ [periplasm]. 5-Methylthio-D-ribose transport via proton symport (periplasm), no gene assigned. MetaNetX MNXR95090.
- Acetaldehyde [periplasm] ⇌ Acetaldehyde [cytosol]. Acetaldehyde reversible transport (periplasm), spontaneous (no gene). MetaNetX MNXR95212.
- O-Acetyl-L-serine [cytosol] → O-Acetyl-L-serine [periplasm]. O-Acetyl-L-serine export via facilitated transport, encoded by yfiK [SFV_2641] or ydeD [SFV_1593]. Rhea 29659, 29660; MetaNetX MNXR95416.
- Acetate [periplasm] + H+ [periplasm] ⇌ Acetate [cytosol] + H+ [cytosol]. Acetate reversible transport via proton symport (periplasm), no gene assigned. MetaNetX MNXR95429.
- Acetate [periplasm] + Sodium [periplasm] → Acetate [cytosol] + Sodium [cytosol]. Na+/Acetate symport (periplasm), encoded by yjcG [SFV_4144]. MetaNetX MNXR95430.
- N-Acetyl-D-glucosamine [periplasm] + Phosphoenolpyruvate [cytosol] → N-Acetyl-D-glucosamine 6-phosphate [cytosol] + Pyruvate [cytosol]. N-Acetyl-D-glucosamine transport via PEP:Pyr PTS  (periplasm), encoded by (crr [SFV_2469] and ptsG [SFV_1121] and ptsH [SFV_2467] and ptsI [SFV_2468]) or (nagE [SFV_0652] and ptsH [SFV_2467] and ptsI [SFV_2468]). MetaNetX MNXR95253.
- H+ [periplasm] + Pyruvate [periplasm] ⇌ H+ [cytosol] + Pyruvate [cytosol]. Pyruvate reversible transport via proton symport (periplasm), no gene assigned. MetaNetX MNXR103385.
- Adenine [periplasm] + H+ [periplasm] ⇌ Adenine [cytosol] + H+ [cytosol]. Adenine transport via proton symport (reversible) (periplasm), encoded by yicE [SFV_3875] or yieG [SFV_3797]. Rhea 28722, 28720; MetaNetX MNXR95446.
- N-Acetyl-D-mannosamine [periplasm] + Phosphoenolpyruvate [cytosol] → N-Acetyl-D-mannosamine 6-phosphate [cytosol] + Pyruvate [cytosol]. N-acetyl-D-mannosamine transport via PTS  (periplasm), encoded by manX [SFV_1412] and manY [SFV_1411] and manZ [SFV_1410] and ptsH [SFV_2467] and ptsI [SFV_2468]. MetaNetX MNXR95275.
- N-Acetylmuramate [periplasm] + Phosphoenolpyruvate [cytosol] → N-acetylmuramate 6-phosphate [cytosol] + Pyruvate [cytosol]. N-acetylmuramate transport via PEP:Pyr PTS (periplasm), encoded by crr [SFV_2469] and SFV_2482 and ptsH [SFV_2467] and ptsI [SFV_2468]. MetaNetX MNXR95278.
- N-Acetylneuraminate [periplasm] + H+ [periplasm] → N-Acetylneuraminate [cytosol] + H+ [cytosol]. N-acetylneuraminate proton symport (periplasm), encoded by nanT [SFV_3249]. Rhea 28990, 28989; MetaNetX MNXR95291.
- Adenosine [periplasm] + H+ [periplasm] → Adenosine [cytosol] + H+ [cytosol]. Adenosine transport in via proton symport (periplasm), encoded by nupG [SFV_3023] or nupC [SFV_2450]. Rhea 29988, 29990; MetaNetX MNXR95461.
- Adenosylcobalamin [periplasm] + ATP [cytosol] + H2O [cytosol] → Adenosylcobalamin [cytosol] + ADP [cytosol] + H+ [cytosol] + Phosphate [cytosol]. Adenosylcobalamin transport via ABC system (periplasm), encoded by btuC [SFV_1512] and btuD [SFV_1514] and yadT [SFV_0143]. MetaNetX MNXR95471.
- 2-Oxoglutarate [periplasm] + H+ [periplasm] ⇌ 2-Oxoglutarate [cytosol] + H+ [cytosol]. 2-oxoglutarate reversible transport via symport (periplasm), encoded by kgtP [SFV_2650]. Rhea 29011, 29013; MetaNetX MNXR95661.
- L-Alanine [periplasm] + ATP [cytosol] + H2O [cytosol] → ADP [cytosol] + L-Alanine [cytosol] + H+ [cytosol] + Phosphate [cytosol]. L-alanine transport via ABC system (periplasm), encoded by livF [SFV_3457] and livG [SFV_3458] and livH [SFV_3460] and livJ [SFV_3463] and livM [SFV_3459]. MetaNetX MNXR95703.
- L-Alanine [periplasm] + H+ [periplasm] ⇌ L-Alanine [cytosol] + H+ [cytosol]. L-alanine transport in via proton symport (periplasm), no gene assigned. Rhea 29446, 29444; MetaNetX MNXR95704.
- L-Alanine [periplasm] + H+ [periplasm] → L-Alanine [cytosol] + H+ [cytosol]. L-alanine transport in via proton symport (periplasm), encoded by cycA [SFV_4279]. Rhea 29446, 29444; MetaNetX MNXR95704.
- Aerobactin [periplasm] + ATP [cytosol] + H2O [cytosol] → ADP [cytosol] + Aerobactin [cytosol] + H+ [cytosol] + Phosphate [cytosol]. Aerobactin transport via ABC system (periplasm), encoded by fhuB [SFV_0138] and fhuC [SFV_0136] and fhuD [SFV_0137]. MetaNetX MNXR95927.
- Arbutin [periplasm] + Phosphoenolpyruvate [cytosol] → Arbutin 6-phosphate [cytosol] + Pyruvate [cytosol]. Arbutin transport via PEP:Pyr PTS (periplasm), encoded by (bglF [SFV_3785] and ptsH [SFV_2467] and ptsI [SFV_2468]) or (ascF [SFV_2790] and ptsH [SFV_2467] and ptsI [SFV_2468]). Rhea 34944, 34945; MetaNetX MNXR95932.
- L-Aspartate [periplasm] + ATP [cytosol] + H2O [cytosol] → ADP [cytosol] + L-Aspartate [cytosol] + H+ [cytosol] + Phosphate [cytosol]. L-aspartate transport via ABC system (periplasm) (EC 3.6.3.21), encoded by ybeJ [SFV_0671] and gltJ [SFV_0672] and gltK [SFV_0673] and gltL [SFV_0674]. Rhea 29039, 29040; MetaNetX MNXR96103.
- L-Aspartate [periplasm] + H+ [periplasm] ⇌ L-Aspartate [cytosol] + H+ [cytosol]. L-aspartate transport in via proton symport (periplasm), no gene assigned. MetaNetX MNXR96106.
- L-Aspartate [periplasm] + 2 H+ [periplasm] → L-Aspartate [cytosol] + 2 H+ [cytosol]. Aspartate transport via proton symport (2 H) (periplasm), encoded by dctA [SFV_3560]. Rhea 29288, 29289; MetaNetX MNXR96104.
- L-Aspartate [periplasm] + 3 H+ [periplasm] → L-Aspartate [cytosol] + 3 H+ [cytosol]. L-asparate transport via proton symport (3 H) (periplasm), encoded by dcuA [SFV_4294] or dcuB [SFV_4107]. MetaNetX MNXR96105.
- L-Ascorbate [periplasm] + Phosphoenolpyruvate [cytosol] → L-ascorbate-6-phosphate [cytosol] + Pyruvate [cytosol]. L-ascorbate transport via PEP:Pyr PTS (periplasm), encoded by ptsH [SFV_2467] and ptsI [SFV_2468] and ptxA [SFV_4351] and sgaB [SFV_4350] and sgaT [SFV_4349]. MetaNetX MNXR138069.
- L-Aspartate [periplasm] + H+ [periplasm] → L-Aspartate [cytosol] + H+ [cytosol]. L-aspartate transport in via proton symport (periplasm), encoded by gltP [SFV_4134]. MetaNetX MNXR96106.
- L-Asparagine [periplasm] + ATP [cytosol] + H2O [cytosol] → ADP [cytosol] + L-Asparagine [cytosol] + H+ [cytosol] + Phosphate [cytosol]. L-asparagine transport via ABC system (periplasm), no gene assigned. MetaNetX MNXR96065.
- Arsenite [cytosol] + ATP [cytosol] + H2O [cytosol] → ADP [cytosol] + Arsenite [periplasm] + H+ [cytosol] + Phosphate [cytosol]. Arsenite efflux via ATP hydrolysis (periplasm) (EC 3.6.3.16), encoded by arsB [SFV_3514]. Rhea 11351, 11348; MetaNetX MNXR96072.
- ATP [cytosol] + Choline [periplasm] + H2O [cytosol] → ADP [cytosol] + Choline [cytosol] + H+ [cytosol] + Phosphate [cytosol]. Choline transport via ABC system (periplasm), encoded by yehW [SFV_2204] and yehX [SFV_2205] and yehY [SFV_2206] and yehZ [SFV_2207]. Rhea 38715, 38718; MetaNetX MNXR96691.
- Choline [periplasm] + H+ [periplasm] → Choline [cytosol] + H+ [cytosol]. Choline transport via proton symport (periplasm), encoded by betT [SFV_0325]. Rhea 28843, 28845; MetaNetX MNXR96692.
- N,N'-diacetylchitobiose [periplasm] + Phosphoenolpyruvate [cytosol] → Diacetylchitobiose-6-phosphate [cytosol] + Pyruvate [cytosol]. Chitobiose transport via PEP:Pyr PTS (periplasm), encoded by ptsI [SFV_2468]. MetaNetX MNXR138170.
- ATP [cytosol] + Coprogen [periplasm] + H2O [cytosol] → ADP [cytosol] + Coprogen [cytosol] + H+ [cytosol] + Phosphate [cytosol]. Coprogen transport via ABC system (periplasm), encoded by fhuB [SFV_0138] and fhuC [SFV_0136] and fhuD [SFV_0137]. MetaNetX MNXR96873.
- ATP [cytosol] + L-Carnitine [periplasm] + H2O [cytosol] → ADP [cytosol] + L-Carnitine [cytosol] + H+ [cytosol] + Phosphate [cytosol]. L-carnitine transport via ABC system (periplasm), encoded by proV [SFV_2826] and proW [SFV_2825] and proX [SFV_2824]. Rhea 38719, 38722; MetaNetX MNXR96905.
- L-Carnitine [periplasm] + H+ [periplasm] ⇌ L-Carnitine [cytosol] + H+ [cytosol]. L-carnitine outward transport (H+ antiport), encoded by proP [SFV_4119]. MetaNetX MNXR96907.
- L-Carnitine [periplasm] + Gamma-butyrobetaine [cytosol] → L-Carnitine [cytosol] + Gamma-butyrobetaine [periplasm]. Carnitine/butyrobetaine antiporter (periplasm), encoded by caiT [SFV_0034]. Rhea 29427, 29430; MetaNetX MNXR96908.
- CO2 [periplasm] ⇌ CO2 [cytosol]. CO2 transporter via diffusion (periplasm), spontaneous (no gene). MetaNetX MNXR96810.
- ATP [cytosol] + Crotonobetaine [periplasm] + H2O [cytosol] → ADP [cytosol] + Crotonobetaine [cytosol] + H+ [cytosol] + Phosphate [cytosol]. Crotonobetaine transport via ABC system (periplasm), encoded by proV [SFV_2826] and proW [SFV_2825] and proX [SFV_2824]. MetaNetX MNXR96938.
- Crotonobetaine [periplasm] + H+ [periplasm] ⇌ Crotonobetaine [cytosol] + H+ [cytosol]. Cronobetaine outward transport (H+ antiport), encoded by proP [SFV_4119]. MetaNetX MNXR96939.
- Beta-Alanine [periplasm] + H+ [periplasm] → Beta-Alanine [cytosol] + H+ [cytosol]. Beta-alanine transport in via proton symport (periplasm), encoded by cycA [SFV_4279]. Rhea 29460, 29459; MetaNetX MNXR96212.
- Cytidine [periplasm] + H+ [periplasm] → Cytidine [cytosol] + H+ [cytosol]. Cytidine transport in via proton symport (periplasm), encoded by nupC [SFV_2450] or nupG [SFV_3023]. Rhea 29986, 29984; MetaNetX MNXR97044.
- H+ [periplasm] + D-Lactate [periplasm] ⇌ H+ [cytosol] + D-Lactate [cytosol]. D-lactate transport via proton symport (periplasm), encoded by yghK [SFV_3030]. MetaNetX MNXR97838.
- ATP [cytosol] + D-Cysteine [periplasm] + H2O [cytosol] → ADP [cytosol] + D-Cysteine [cytosol] + H+ [cytosol] + Phosphate [cytosol]. D-cysteine uptake via ABC system (periplasm), no gene assigned. MetaNetX MNXR96996.
- Deoxyadenosine [periplasm] + H+ [periplasm] → Deoxyadenosine [cytosol] + H+ [cytosol]. Deoxyadenosine transport in via proton symport (periplasm), encoded by nupG [SFV_3023] or nupC [SFV_2450]. Rhea 29982, 29979; MetaNetX MNXR97080.
- Dihydroxyacetone [periplasm] ⇌ Dihydroxyacetone [cytosol]. Dihydroxyacetone transport via facilitated diffusion (periplasm), no gene assigned. MetaNetX MNXR97367.
- D-Alanine [periplasm] + H+ [periplasm] → D-Alanine [cytosol] + H+ [cytosol]. D-alanine transport in via proton symport (periplasm), encoded by cycA [SFV_4279]. Rhea 28903, 28904; MetaNetX MNXR97135.
- Meso-2,6-Diaminoheptanedioate [periplasm] + ATP [cytosol] + H2O [cytosol] → Meso-2,6-Diaminoheptanedioate [cytosol] + ADP [cytosol] + H+ [cytosol] + Phosphate [cytosol]. M-diaminopimelic acid ABC transport (periplasm), no gene assigned. MetaNetX MNXR97146.
- Deoxycytidine [periplasm] + H+ [periplasm] → Deoxycytidine [cytosol] + H+ [cytosol]. Deoxycytidine transport in via proton symport (periplasm), encoded by nupC [SFV_2450] or nupG [SFV_3023]. Rhea 29975, 29976; MetaNetX MNXR97209.
- 2-Dehydro-3-deoxy-D-gluconate [periplasm] + H+ [periplasm] ⇌ 2-Dehydro-3-deoxy-D-gluconate [cytosol] + H+ [cytosol]. 2-dehydro-3-deoxy-D-gluconate transport via proton symport, reversible (periplasm), encoded by kdgT [SFV_3586]. Rhea 29945, 29943; MetaNetX MNXR138207.
- Deoxyinosine [periplasm] + H+ [periplasm] → Deoxyinosine [cytosol] + H+ [cytosol]. Deoxyinosine transport in via proton symport (periplasm), encoded by nupG [SFV_3023]. Rhea 29971, 29972; MetaNetX MNXR97465.
- Deoxyguanosine [periplasm] + H+ [periplasm] → Deoxyguanosine [cytosol] + H+ [cytosol]. Deoxyguanosine transport in via proton symport (periplasm), encoded by nupG [SFV_3023]. MetaNetX MNXR97325.
- Biotin [periplasm] + H+ [periplasm] → Biotin [cytosol] + H+ [cytosol]. Biotin transport via proton symport (periplasm), no gene assigned. MetaNetX MNXR96334.
- Dimethyl sulfoxide [periplasm] ⇌ Dimethyl sulfoxide [cytosol]. Dimethyl sulfoxide transport via diffusion (periplasm), spontaneous (no gene). Rhea 29700, 29701; MetaNetX MNXR97533.
- H+ [periplasm] + D-Serine [periplasm] → H+ [cytosol] + D-Serine [cytosol]. D-serine transport in via proton symport (periplasm), encoded by cycA [SFV_4279]. MetaNetX MNXR97798.
- ATP [cytosol] + Butanesulfonate [periplasm] + H2O [cytosol] → ADP [cytosol] + Butanesulfonate [cytosol] + H+ [cytosol] + Phosphate [cytosol]. Butanesulfonate transport via ABC system (periplasm), encoded by (ycbO [SFV_0940] and ycbE [SFV_0935] and ssuC) or (tauA [SFV_0329] and tauB [SFV_0330] and tauC [SFV_0331]). MetaNetX MNXR96350.
- Deoxyuridine [periplasm] + H+ [periplasm] → Deoxyuridine [cytosol] + H+ [cytosol]. Deoxyuridine transport in via proton symport (periplasm), encoded by nupG [SFV_3023] or nupC [SFV_2450]. Rhea 29970, 29969; MetaNetX MNXR97820.
- Ethanolamine [periplasm] + H+ [periplasm] → Ethanolamine [cytosol] + H+ [cytosol]. Ethanolamine transport in via proton symport, no gene assigned. MetaNetX MNXR97975.
- ATP [cytosol] + Ethanesulfonate [periplasm] + H2O [cytosol] → ADP [cytosol] + Ethanesulfonate [cytosol] + H+ [cytosol] + Phosphate [cytosol]. Ethanesulfonate transport via ABC system (periplasm), encoded by ycbO [SFV_0940] and ycbE [SFV_0935] and ssuC. MetaNetX MNXR97977.
- Ethanol [periplasm] ⇌ Ethanol [cytosol]. Ethanol reversible transport via diffusion (periplasm), spontaneous (no gene). Rhea 35269, 35267; MetaNetX MNXR97980.
- D-Fructose 6-phosphate [periplasm] + 2 Phosphate [cytosol] → D-Fructose 6-phosphate [cytosol] + 2 Phosphate [periplasm]. Fructose-6-phosphate transport via phosphate antiport (periplasm), encoded by uhpT [SFV_3843]. MetaNetX MNXR99079.
- Formaldehyde [periplasm] ⇌ Formaldehyde [cytosol]. Formaldehyde transport via diffusion (periplasm), spontaneous (no gene). MetaNetX MNXR99238.
- ATP [cytosol] + Cobinamide [periplasm] + H2O [cytosol] → ADP [cytosol] + Cobinamide [cytosol] + H+ [cytosol] + Phosphate [cytosol]. Cobinamide transport via ABC system (uptake, periplasm) (EC 3.6.3.33), encoded by btuC [SFV_1512] and btuD [SFV_1514] and yadT [SFV_0143]. MetaNetX MNXR96467.
- ATP [cytosol] + Cob(I)alamin [periplasm] + H2O [cytosol] → ADP [cytosol] + Cob(I)alamin [cytosol] + H+ [cytosol] + Phosphate [cytosol]. Cob(1)alamin transport via ABC system (periplasm) (EC 3.6.3.33), encoded by btuC [SFV_1512] and btuD [SFV_1514] and yadT [SFV_0143]. MetaNetX MNXR96471.
- Fructoselysine [periplasm] + H+ [periplasm] → Fructoselysine [cytosol] + H+ [cytosol]. Fructoselysine transport via proton symport (periplasm), encoded by frlA. MetaNetX MNXR99656.
- D-Fructuronate [periplasm] + H+ [periplasm] ⇌ D-Fructuronate [cytosol] + H+ [cytosol]. D-fructuronate transport via proton symport, reversible (periplasm), encoded by gntP [SFV_4205]. Rhea 28871, 28873; MetaNetX MNXR99658.
- D-Fructose [periplasm] + Phosphoenolpyruvate [cytosol] → D-Fructose 6-phosphate [cytosol] + Pyruvate [cytosol]. Fructose transport via PEP:Pyr PTS (f6p generating) (periplasm), encoded by manX [SFV_1412] and manY [SFV_1411] and manZ [SFV_1410] and ptsH [SFV_2467] and ptsI [SFV_2468]. MetaNetX MNXR99662.
- D-Fructose [periplasm] + Phosphoenolpyruvate [cytosol] → D-Fructose 1-phosphate [cytosol] + Pyruvate [cytosol]. D-fructose transport via PEP:Pyr PTS (periplasm), encoded by fruA [SFV_2242] and fruB [SFV_2244] and ptsH [SFV_2467] and ptsI [SFV_2468]. MetaNetX MNXR99661.
- L-Fucose [periplasm] + H+ [periplasm] ⇌ L-Fucose [cytosol] + H+ [cytosol]. L-fucose transport via proton symport (periplasm), encoded by fucP [SFV_2880]. MetaNetX MNXR99703.
- Fumarate [periplasm] + 2 H+ [periplasm] → Fumarate [cytosol] + 2 H+ [cytosol]. Fumarate transport via proton symport (2 H) (periplasm), encoded by dctA [SFV_3560]. Rhea 29332, 29334; MetaNetX MNXR99711.
- Fumarate [periplasm] + 3 H+ [periplasm] → Fumarate [cytosol] + 3 H+ [cytosol]. Fumarate transport via proton symport (3 H) (periplasm), encoded by dcuA [SFV_4294] or dcuB [SFV_4107] or dcuC [SFV_0704]. MetaNetX MNXR99712.
- Enterochelin [cytosol] + H+ [periplasm] → Enterochelin [periplasm] + H+ [cytosol]. Enterochelin transport (secretion), encoded by ybdA [SFV_0539]. Rhea 29435, 29438; MetaNetX MNXR99550.
- D-Glucose 6-phosphate [periplasm] + 2 Phosphate [cytosol] → D-Glucose 6-phosphate [cytosol] + 2 Phosphate [periplasm]. Glucose-6-phosphate transport via phosphate antiport (periplasm), encoded by uhpT [SFV_3843]. MetaNetX MNXR99913.
- L-Galactonate [periplasm] + H+ [periplasm] → L-Galactonate [cytosol] + H+ [cytosol]. L-galactonate transport via proton symport (periplasm), encoded by yjiZ [SFV_4387]. Rhea 28823, 28824; MetaNetX MNXR99958.
- D-Glucarate [periplasm] + H+ [periplasm] ⇌ D-Glucarate [cytosol] + H+ [cytosol]. D-glucarate transport via proton symport, reversible (periplasm), encoded by yhaU [SFV_3167] or SFV_2668. MetaNetX MNXR100221.
- D-Glucuronate [periplasm] + H+ [periplasm] ⇌ D-Glucuronate [cytosol] + H+ [cytosol]. D-glucuronate transport via proton symport, reversible (periplasm), encoded by kdgT [SFV_3586] or exuT [SFV_3134]. Rhea 28956, 28958; MetaNetX MNXR100234.
- D-Galactonate [periplasm] + H+ [periplasm] → D-Galactonate [cytosol] + H+ [cytosol]. D-galactonate transport via proton symport (periplasm), encoded by dgoT [SFV_3820]. Rhea 29836, 29838; MetaNetX MNXR99960.
- ATP [cytosol] + D-Glucose [periplasm] + H2O [cytosol] → ADP [cytosol] + D-Glucose [cytosol] + H+ [cytosol] + Phosphate [cytosol]. D-glucose transport via ABC system (periplasm) (EC 3.6.3.17), encoded by mglA [SFV_2224] and mglB [SFV_2225] and mglC [SFV_2223]. MetaNetX MNXR100236.
- D-Glucose [periplasm] + Phosphoenolpyruvate [cytosol] → D-Glucose 6-phosphate [cytosol] + Pyruvate [cytosol]. D-glucose transport via PEP:Pyr PTS (periplasm), encoded by (crr [SFV_2469] and malX [SFV_1638] and ptsH [SFV_2467] and ptsI [SFV_2468]) or (crr [SFV_2469] and ptsG [SFV_1121] and ptsH [SFV_2467] and ptsI [SFV_2468]) or (manX [SFV_1412] and manY [SFV_1411] and manZ [SFV_1410] and ptsH [SFV_2467] and ptsI [SFV_2468]). MetaNetX MNXR100237.
- D-Glucose [periplasm] + H+ [periplasm] → D-Glucose [cytosol] + H+ [cytosol]. D-glucose transport in via proton symport (periplasm), encoded by galP [SFV_2997]. MetaNetX MNXR100238.
- D-Galactarate [periplasm] + H+ [periplasm] ⇌ D-Galactarate [cytosol] + H+ [cytosol]. D-galactarte transport via proton symport, reversible (periplasm), encoded by SFV_2668 or yhaU [SFV_3167]. MetaNetX MNXR99962.
- D-Galacturonate [periplasm] + H+ [periplasm] ⇌ D-Galacturonate [cytosol] + H+ [cytosol]. D-galacturonate transport via proton symport, reversible (periplasm), encoded by exuT [SFV_3134]. MetaNetX MNXR100020.
- ATP [cytosol] + D-Galactose [periplasm] + H2O [cytosol] → ADP [cytosol] + D-Galactose [cytosol] + H+ [cytosol] + Phosphate [cytosol]. D-galactose transport via ABC system (periplasm) (EC 3.6.3.17), encoded by mglA [SFV_2224] and mglB [SFV_2225] and mglC [SFV_2223]. MetaNetX MNXR100023.
- D-Galactose [periplasm] + H+ [periplasm] → D-Galactose [cytosol] + H+ [cytosol]. D-galactose transport in via proton symport (periplasm), encoded by galP [SFV_2997]. Rhea 29019, 29022; MetaNetX MNXR100026.
- D-Glucosamine 6-phosphate [periplasm] + 2 Phosphate [cytosol] → D-Glucosamine 6-phosphate [cytosol] + 2 Phosphate [periplasm]. D-Glucosamine 6-phosphate transport via phosphate antiport (periplasm), encoded by uhpT [SFV_3843]. MetaNetX MNXR100032.
- D-Glucosamine [periplasm] + Phosphoenolpyruvate [cytosol] → D-Glucosamine 6-phosphate [cytosol] + Pyruvate [cytosol]. D-glucosamine transport via PEP:Pyr PTS (periplasm), encoded by manX [SFV_1412] and manY [SFV_1411] and manZ [SFV_1410] and ptsH [SFV_2467] and ptsI [SFV_2468]. MetaNetX MNXR100034.
- ATP [cytosol] + L-Glutamine [periplasm] + H2O [cytosol] → ADP [cytosol] + L-Glutamine [cytosol] + H+ [cytosol] + Phosphate [cytosol]. L-glutamine transport via ABC system (periplasm) (EC 3.6.3.21), encoded by glnH [SFV_0795] and glnP [SFV_0794] and glnQ [SFV_0793]. Rhea 29895, 29897; MetaNetX MNXR100258.
- ATP [cytosol] + L-Glutamate [periplasm] + H2O [cytosol] → ADP [cytosol] + L-Glutamate [cytosol] + H+ [cytosol] + Phosphate [cytosol]. L-glutamate transport via ABC system (periplasm) (EC 3.6.3.21), encoded by ybeJ [SFV_0671] and gltJ [SFV_0672] and gltK [SFV_0673] and gltL [SFV_0674]. Rhea 29038, 29035; MetaNetX MNXR100299.
- 4-Aminobutanoate [cytosol] + L-Glutamate [periplasm] ⇌ 4-Aminobutanoate [periplasm] + L-Glutamate [cytosol]. 4-aminobutyrate/glutamate antiport (periplasm), encoded by xasA [SFV_1731]. Rhea 28919, 28920; MetaNetX MNXR100276.
- 4-Aminobutanoate [periplasm] + H+ [periplasm] → 4-Aminobutanoate [cytosol] + H+ [cytosol]. 4-aminobutyrate transport in via proton symport (periplasm), encoded by gabP [SFV_2840]. Rhea 28916, 28917; MetaNetX MNXR94994.
- L-Glutamate [periplasm] + H+ [periplasm] ⇌ L-Glutamate [cytosol] + H+ [cytosol]. L-glutamate transport via proton symport, reversible (periplasm), encoded by gltP [SFV_4134]. MetaNetX MNXR100300.
- L-Glutamate [periplasm] + Sodium [periplasm] → L-Glutamate [cytosol] + Sodium [cytosol]. Na+/glutamate symport (periplasm), encoded by gltS [SFV_3876]. Rhea 29034, 29033; MetaNetX MNXR100285.
- Glycine [periplasm] + H+ [periplasm] → Glycine [cytosol] + H+ [cytosol]. Glycine transport in via proton symport (periplasm), encoded by cycA [SFV_4279]. Rhea 28901, 28902; MetaNetX MNXR100368.
- Glycine [periplasm] + H+ [periplasm] ⇌ Glycine [cytosol] + H+ [cytosol]. Glycine transport in via proton symport (periplasm), no gene assigned. Rhea 28901, 28902; MetaNetX MNXR100368.
- D-Glyceraldehyde [periplasm] ⇌ D-Glyceraldehyde [cytosol]. Glyceraldehyde facilitated diffusion (periplasm), encoded by glpF [SFV_3998]. MetaNetX MNXR100311.
- ATP [cytosol] + Glycine betaine [periplasm] + H2O [cytosol] → ADP [cytosol] + Glycine betaine [cytosol] + H+ [cytosol] + Phosphate [cytosol]. Glycine betaine transport via ABC system (periplasm), encoded by yehW [SFV_2204] and yehX [SFV_2205] and yehY [SFV_2206] and yehZ [SFV_2207]. Rhea 32784, 32785; MetaNetX MNXR100314.
- Glycine betaine [periplasm] + H+ [periplasm] → Glycine betaine [cytosol] + H+ [cytosol]. Glycine betaine transport via proton symport (periplasm), encoded by proP [SFV_4119]. MetaNetX MNXR100315.
- Glycerol 3-phosphate [periplasm] + Phosphate [cytosol] → Glycerol 3-phosphate [cytosol] + Phosphate [periplasm]. Glycerol-3-phosphate : phosphate antiporter (periplasm), encoded by glpT [SFV_2312]. Rhea 29016, 29015; MetaNetX MNXR100321.
- D-Gluconate [periplasm] + H+ [periplasm] ⇌ D-Gluconate [cytosol] + H+ [cytosol]. D-gluconate transport via proton symport, reversible (periplasm), encoded by gntP [SFV_4205] or gntT [SFV_3423]. Rhea 28834, 28831; MetaNetX MNXR100209.
- (R)-Glycerate [periplasm] + H+ [periplasm] ⇌ (R)-Glycerate [cytosol] + H+ [cytosol]. D-glycerate transport via proton symport, reversible (periplasm), encoded by SFV_2668 or yhaU [SFV_3167]. MetaNetX MNXR100322.
- Glycolate [periplasm] + H+ [periplasm] ⇌ Glycolate [cytosol] + H+ [cytosol]. Glycolate transport via proton symport, reversible (periplasm), encoded by yghK [SFV_3030]. Rhea 29414, 29413; MetaNetX MNXR100334.
- Glycolate [periplasm] + Sodium [periplasm] → Glycolate [cytosol] + Sodium [cytosol]. Glycolate transport via sodium symport (periplasm), encoded by yjcG [SFV_4144]. MetaNetX MNXR100335.
- Glycerol [cytosol] ⇌ Glycerol [periplasm]. Glycerol transport via channel (periplasm), encoded by glpF [SFV_3998] (can also be spontaneous). Rhea 29676, 29678; MetaNetX MNXR100343.
- Hydrogen [periplasm] ⇌ Hydrogen [cytosol]. Hydrogen transport diffusion (periplasm), spontaneous (no gene). MetaNetX MNXR100495.
- ATP [cytosol] + H2O [cytosol] + L-Isoleucine [periplasm] → ADP [cytosol] + H+ [cytosol] + L-Isoleucine [cytosol] + Phosphate [cytosol]. L-isoleucine transport via ABC system (periplasm), encoded by livF [SFV_3457] and livG [SFV_3458] and livH [SFV_3460] and livJ [SFV_3463] and livM [SFV_3459]. Rhea 29820, 29819; MetaNetX MNXR100821.
- H+ [periplasm] + L-Isoleucine [periplasm] ⇌ H+ [cytosol] + L-Isoleucine [cytosol]. L-isoleucine reversible transport via proton symport (periplasm), encoded by brnQ [SFV_0366]. MetaNetX MNXR100822.
- ATP [cytosol] + H2O [cytosol] + L-Histidine [periplasm] → ADP [cytosol] + H+ [cytosol] + L-Histidine [cytosol] + Phosphate [cytosol]. L-histidine transport via ABC system (periplasm) (EC 3.6.3.21), encoded by hisJ [SFV_2376] and hisM [SFV_2374] and hisP [SFV_2373] and hisQ [SFV_2375]. Rhea 29893, 29894; MetaNetX MNXR100644.
- H+ [periplasm] + L-Histidine [periplasm] ⇌ H+ [cytosol] + L-Histidine [cytosol]. L-histidine reversible transport via proton symport (periplasm), encoded by aroP [SFV_0103]. Rhea 37049, 37050; MetaNetX MNXR100645.
- H+ [periplasm] + Indole [periplasm] ⇌ H+ [cytosol] + Indole [cytosol]. Indole transport via proton symport, reversible (periplasm), encoded by mtr [SFV_3191]. Rhea 29228, 29227; MetaNetX MNXR100835.
- Myo-Inositol [periplasm] + Sodium [periplasm] → Myo-Inositol [cytosol] + Sodium [cytosol]. Na+/myo-inositol symporter (periplasm), encoded by yidK [SFV_3831]. MetaNetX MNXR100840.
- H+ [periplasm] + L-Homoserine [cytosol] → H+ [cytosol] + L-Homoserine [periplasm]. L-homoserineserine efflux via proton symport, encoded by ybiF [SFV_0797] or yigK [SFV_3674]. Rhea 29004, 29003; MetaNetX MNXR100676.
- H+ [periplasm] + Inosine [periplasm] → H+ [cytosol] + Inosine [cytosol]. Inosine transport in via proton symport (periplasm), encoded by nupG [SFV_3023]. Rhea 29965, 29964; MetaNetX MNXR100850.
- ATP [cytosol] + H2O [cytosol] + Isethionic acid [periplasm] → ADP [cytosol] + H+ [cytosol] + Isethionic acid [cytosol] + Phosphate [cytosol]. Isethionate transport via ABC system (periplasm), encoded by (tauA [SFV_0329] and tauB [SFV_0330] and tauC [SFV_0331]) or (ycbO [SFV_0940] and ycbE [SFV_0935] and ssuC). MetaNetX MNXR100880.
- ATP [cytosol] + H2O [cytosol] + KDO(2)-lipid IV(A) [cytosol] → ADP [cytosol] + H+ [cytosol] + KDO(2)-lipid IV(A) [periplasm] + Phosphate [cytosol]. KDO(2)-lipid IV A transport via ABC system (periplasm), encoded by msbA [SFV_0915]. Rhea 35248, 35249; MetaNetX MNXR100899.
- Hypoxanthine [periplasm] ⇌ Hypoxanthine [cytosol]. Hypoxanthine transport (periplasm), no gene assigned. MetaNetX MNXR100749.
- H+ [periplasm] + L-Lactate [periplasm] ⇌ H+ [cytosol] + L-Lactate [cytosol]. L-lactate reversible transport via proton symport (periplasm), encoded by yghK [SFV_3030]. Rhea 29418, 29415; MetaNetX MNXR101277.
- L-alanine-D-glutamate [periplasm] + H+ [periplasm] → L-alanine-D-glutamate [cytosol] + H+ [cytosol]. L-alanyl-D-glutamate transport in via proton symport (periplasm), encoded by ydgR [SFV_1651] or dtpB or ybgH [SFV_0626]. Rhea 35123, 35126; MetaNetX MNXR101004.
- L-alanine-L-glutamate [periplasm] + H+ [periplasm] → L-alanine-L-glutamate [cytosol] + H+ [cytosol]. L-alanyl-L-glutamate transport in via proton symport (periplasm), encoded by ydgR [SFV_1651] or dtpB or ybgH [SFV_0626]. Rhea 35131, 35132; MetaNetX MNXR101006.
- H+ [periplasm] + Lactose [cytosol] → H+ [cytosol] + Lactose [periplasm]. Lactose transport via proton aniport (periplasm), encoded by yeiO [SFV_2245] or setA or ydeA [SFV_1588]. Rhea 28864, 28866; MetaNetX MNXR101026.
- ATP [cytosol] + H2O [cytosol] + L-Leucine [periplasm] → ADP [cytosol] + H+ [cytosol] + L-Leucine [cytosol] + Phosphate [cytosol]. L-leucine transport via ABC system (periplasm), encoded by (livF [SFV_3457] and livG [SFV_3458] and livH [SFV_3460] and livJ [SFV_3463] and livM [SFV_3459]) or (livF [SFV_3457] and livG [SFV_3458] and livH [SFV_3460] and livK [SFV_3461] and livM [SFV_3459]). Rhea 29810, 29808; MetaNetX MNXR101054.
- H+ [periplasm] + L-Leucine [periplasm] ⇌ H+ [cytosol] + L-Leucine [cytosol]. L-leucine reversible transport via proton symport (periplasm), encoded by brnQ [SFV_0366]. MetaNetX MNXR101055.
- 2 H+ [periplasm] + D-Malate [periplasm] → 2 H+ [cytosol] + D-Malate [cytosol]. D-Malate transport via proton symport (2 H) (periplasm), encoded by dctA [SFV_3560]. Rhea 28715, 28716; MetaNetX MNXR101340.